Curated chemical-gene interactions, Comparative Toxicogenomics Database
Organism: Caenorhabditis elegans

The compound results in increased expression of protein:
- cyp-29A2, cyp-34A9, hsp-16.2, hsp-3, hsp-4, hsp-70, skn-1, sod-1, sod-4 (PMID 29621162)

Effects on cell and tissue processes:
- the compound results in decreased hatching, in Ovum (PMID 26987796)
- the compound results in decreased multicellular organism reproduction, in Genitalia (PMID 29621162)
- the compound results in increased positive regulation of lipid storage, in Body Regions (PMID 29621162)
- the compound affects regulation of multicellular organism growth, in Body Regions (PMID 29621162)

Compound: Triclosan (MeSH D014260)
